Trafficking Route of APP, Alpha-secretase, BACE1 and Gamma-secretase
Locus coeruleus, norepinephrine and Aβ peptides in Alzheimer's disease. Jennifer A. Ross, et al. Neurobiol Stress. 2015;2:73-84. PMC4657149, F1

Trafficking Route of APP, α-secretase, BACE1 and γ-secretase. Full length APP is synthesized in the endoplasmic reticulum and subsequently transported through the Golgi, and trans-Golgi network (TGN) where APP undergoes post-translational modifications such as glycosylation and phosphorylation during maturation. Full length APP can be transported to the cell surface in TGN-derived secretory vesicles, where APP may be cleaved by α-secretase present within the plasma membrane to produce sAPPα, or re-internalized via clathrin mediated endocytosis. Typically elevated retention within the endosome leads to increased production of the toxic amyloid beta by the β-secretase, BACE1, which is localized to and optimally cleaves in the acidic conditions of the endosome. BACE1 cleaves APP into the sAPPβ and C99 fragments, and the C99 fragment is then cleaved again by the gamma secretase also present in the endosome, to produce the amyloid beta peptide that is known to aggregate and become neurotoxic. Subsequently, Aβ may be degraded in the lysosome, or participate in the secretory pathway, where Aβ will be released into the extracellular space. Another potential site of Aβ production, still under investigation, are the large dense core vesicles (LDCVs). APP, β- and γ-secretases have been localized to LDCVs. Initial formation of LDCVs occurs at the TGN; following neuropeptide synthesis in the cell body, condensation of LDCV contents and maturation is facilitated by chromogranin peptides that reside within the LDCVs. LDCVs may be released at the soma, or undergo anterograde transport to terminal regions where they may be released away from active zones ().
